Organism: Homo sapiens
Source: CORUM
Purification: pull down
Reference: PMID 28177880

Subunits (3):
- RAF1 (Raf-1 proto-oncogene, serine/threonine kinase): RAF proto-oncogene serine/threonine-protein kinase
- HRAS (HRas proto-oncogene, GTPase): GTPase HRas
- AURKA (aurora kinase A): Aurora kinase A

Complex: AURKA-HRAS-RAF1 complex
Functions: regulation of MAP kinase activity
